Tadocizumab (USAN)
KEGG drug D06649

## Properties
  Formula: C2107H3252N562O673S12
  Exact mass: 47579.4170
  Mol weight: 47608.53
  Type: Peptide Bispecific antibody
  Sequence: (A chain) QVQLVQSGAE VKKPGSSVKV SCKASGYAFT NYLIEWVRQA PGQGLEWIGV IYPGSGGTNY NEKFKGRVTL TVDESTNTAY MELSSLRSED TAVYFCARRD GNYGWFAYWG QGTLVTVSSA STKGPSVFPL APSSKSTSGG TAALGCLVKD YFPEPVTVSW NSGALTSGVH TFPAVLQSSG LYSLSSVVTV PSSSLGTQTY ICNVNHKPSN TKVDKKVEPK SCDKTH (B chain) DIQMTQTPST LSASVGDRVT ISCRASQDIN NYLNWYQQKP GKAPKLLIYY TSTLHSGVPS RFSGSGSGTD YTLTISSLQP DDFATYFCQQ GNTLPWTFGQ GTKVEVKRTV AAPSVFIFPP SDEQLKSGTA SVVCLLNNFY PREAKVQWKV DNALQSGNSQ ESVTEQDSKD STYSLSSTLT LSKADYEKHK VYACEVTHQG LSSPVTKSFN RGEC (Disulfide bridge: A22-A96, A146-A202, A222-B214, B23-B88, B134-B194)

## Efficacy
  Platelet aggregation inhibitor, Anti-glycoprotein IIb/IIIa antibody

## Targets
  ITGA2B/ITGB3

## Pathways of the targets
  Platelet activation (hsa04611)
  Hematopoietic cell lineage (hsa04640)

## Classification
  Target-based classification of drugs > Cell surface molecules and ligands > Cell adhesion molecules: other families > Integrins > ITGA2B/ITGB3

## Comment
  Treatment of patients undergoing percutaneous coronary interventions

## Cross-references
  CAS: 339086-80-5
  PubChem: 47208300
  » Japanese version   » Back
